Kinetic measurements of one enzymatic reaction
Gracilariopsis sp.: exo-(1->4)-alpha-D-glucan lyase (EC 4.2.2.13). Source: Detailed dissection of a new mechanism for glycoside cleavage: alpha-1,4-glucan lyase (PMID 14596624).
  - forward direction; rate law Michaelis-Menten; pH 6, 30 °C; kcat 5.3 s^-1, pKa 7.22, concentration(o-Nitrophenyl-alpha-D-glucopyranoside) 0.0033 to 0.033 M, kcat/Km(o-Nitrophenyl-alpha-D-glucopyranoside) 480 M^-1 s^-1, Km(o-Nitrophenyl-alpha-D-glucopyranoside) 0.011 M

Reaction: o-Nitrophenyl-alpha-D-glucopyranoside <-> 1,5-Anhydro-D-fructose + o-Nitrophenol (SABIO-RK)
MetaNetX Reaction: MNXR133616